Glucocorticoid-remediable aldosteronism
Organism: Homo sapiens
Source: DisGeNet, disease

Members (2):
- CYP11B1, CYP11B2